MNXR153340: Dihydoorotic acid ubiquinone 6 irreversible

Reaction: ubiquinone-6 (MNXM1371361) [side 1] + (S)-dihydroorotate (MNXM252) [side 2] = orotate (MNXM235) [side 2] + ubiquinol-6 (MNXM5319) [side 1]
Mass and charge balanced. Transport between compartments.
EC numbers: 1.3.3.1 (Transferred entry: 1.3.98.1)

The same reaction in each source database:
- BiGG DHORD4i (Dihydoorotic acid ubiquinone 6 irreversible): Orotate C5H3N2O4 [cytosol] + Ubiquinol 6 C39H60O4 [mitochondrion] = (S)-Dihydroorotate [cytosol] + Ubiquinone 6 C39H58O4 [mitochondrion]
- ModelSEED rxn09563 (dihydoorotic acid (ubiquinone-6), irreversible; DHORD4i; dihydoorotic acid (ubiquinone-6)): S-Dihydroorotate [inside] + Ubiquinone-6 [outside] = Orotate [inside] + Ubiquinol-6 [outside]
